H2BC14 (Homo sapiens): relations recorded in PhosphoSitePlus

H2BC14 has its phosphorylation controlled by AURKB [PMID 21253578, 22267324, 22617229, 24719451, 25884760, 27251275].